EC 7.1.1.12: succinate dehydrogenase (electrogenic, proton-motive force generating)

Reaction catalysed:
- a quinone + succinate + 2 H(+)(out) = fumarate + a quinol + 2 H(+)(in)
Comments:
- The enzyme is very similar to EC 1.3.5.1 but differs by containing two heme molecules (located in the membrane anchor component) in addition to FAD and three iron-sulfur clusters.
- Unlike EC 1.3.5.1, this enzyme catalyzes an electrogenic reaction, enabled by electron-bifurcation via the heme molecules.
- In the direction of succinate oxidation by quinone, which is endergonic, the reaction is driven by the transmembrane electrochemical proton potential.
- In the direction of fumarate reduction, the electrogenic electron transfer reaction is compensated by transmembrane proton transfer pathway known as the E-pathway, which results in overall electroneutrality.
Class: Translocases (EC 7.-.-.-) > Catalysing the translocation of hydrons (EC 7.1.-.-) > Hydron translocation or charge separation linked to oxidoreductase reactions (EC 7.1.1.-)
Rhea reactions: a quinone + succinate + 2 H(+)(out) = fumarate + a quinol + 2 H(+)(in) (RHEA:71663)
